# MAPK14

Organism: Rattus norvegicus
Source: iPTMnet
Note: the organism is that of the substrates

Substrates (phosphorylation sites) (1):
- Kcnb1 (potassium voltage-gated channel subfamily B member 1): S804 (UniProt); PMID 16917065
